# FOXD2 (forkhead box D2)

Organism: Homo sapiens
Source: CollecTRI
Content: signed transcription factor to target gene interactions collected from curated and text-mined resources

Activated targets (1):
- PRKAR1A (protein kinase cAMP-dependent type I regulatory subunit alpha): ExTRI, GOA, SIGNOR; PMID 12621056

Targets with no sign in the literature, counted as activated by default (3):
- ADRA1B (adrenoceptor alpha 1B): ExTRI; PMID 8381435, 9287317
- AR (androgen receptor): ExTRI; PMID 9547356
- NF1 (neurofibromin 1): ExTRI; PMID 9287317
